Ortholog: formate hydrogenlyase subunit 4
KEGG ortholog K15829
Symbol: hycD

Functional classification
- KEGG Orthology (KO) > Not Included in Pathway or Brite > Unclassified: metabolism > Energy metabolism

Genes in model organisms
- Escherichia coli K-12 MG1655: hycD

Cross-references
- COG: COG0650

References
- Sauter M et al. Mutational analysis of the operon (hyc) determining hydrogenase 3 formation in Escherichia coli. Mol Microbiol 6:1523-32 (1992) PMID:1625581
